Model depicting the cooperative regulation of VW resistance by GbWAKL20 and GbNFYB8
GbWAKL20 Phosphorylates GbNFYB8 to Modulate Verticillium Wilt Resistance in Cotton. Guilin Wang, et al. Adv Sci (Weinh). 2026 Mar;13(16). PMC13042932, F9

Model depicting the cooperative regulation of VW resistance by GbWAKL20 and GbNFYB8. GbWAKL20 senses Vd infestation at the cell membrane through the extracellular GUB_WAK_bind domain and transmits signals through its intracellular Serine‐Threonine kinase domain. GbWAKL20 interacts with and phosphorylates GbNFYB8, promoting its nuclear translocation and thereby transmitting defense signals from the plasma membrane along the endoplasmic reticulum‐mediated Golgi vesicle transport to the nucleus. The phosphorylated GbNFYB8 binds CCAAT elements, promoting the transcription of downstream immune‐related genes and activating the MAPK cascade and SA signaling pathway. This ultimately triggers defense responses, including the induction of defense‐related protein expression, cell wall modification, and metabolic reprogramming, collectively enhancing cotton resistance to VW
